Organism: Homo sapiens
Source: UniProt tissue, tissue

Members (4):
1. PEG10, URI1, UXT, ZFP42

Category: Prostate epithelial cells